RFA1 (SGD:S000000065)
Organism: Saccharomyces cerevisiae S288C
Type: Gene Ontology causal activity model

Annotated activities:
- RFA1 has double-stranded DNA binding [direct assay: PMID 7761422]
- RFA1 has mRNA binding [high throughput direct assay: PMID 23222640]
- RFA1 acts in DNA topological change [direct assay: PMID 22885009]
- RFA1 acts in telomere maintenance via telomerase [physical interaction: PMID 2554144]
- RFA1 acts in telomere maintenance via recombination [genetic interaction: PMID 17202155]
- RFA1 acts in nucleotide-excision repair [direct assay: PMID 8910442]
- RFA1 acts in telomere maintenance via telomere lengthening [mutant phenotype: PMID 22354040]
- RFA1 acts in double-strand break repair via homologous recombination [genetic interaction: PMID 9679065]
- RFA1 acts in meiotic DNA recombinase assembly involved in reciprocal meiotic recombination [genetic interaction, mutant phenotype: PMID 42403178]
- RFA1 acts in DNA replication [direct assay, mutant phenotype: PMID 2554144, PMID 7969128]
- RFA1 acts in establishment of protein localization [physical interaction: PMID 2554144]
- RFA1 acts in protein ubiquitination [mutant phenotype, physical interaction: PMID 18342608]
- RFA1 acts in heteroduplex formation [direct assay: PMID 12226081]
- RFA1 acts in DNA repair [mutant phenotype: PMID 7969128]
- RFA1 acts in mitotic recombination [mutant phenotype: PMID 7969128]
- RFA1 acts in reciprocal meiotic recombination [mutant phenotype: PMID 12072452]
- RFA1 has sequence-specific DNA binding [direct assay: PMID 7761422]
- RFA1 has single-stranded DNA binding [direct assay: PMID 8804316]
- RFA1 has zinc ion binding [automatically integrated combinatorial: PMID 30358795]
Other statements:
- RFA1 (located in chromosome, telomeric region) [mutant phenotype: PMID 14702040]
- RFA1 (located in condensed nuclear chromosome) [direct assay: PMID 9679065]
- RFA1 (located in cytoplasm) [direct assay: PMID 15282802]
- RFA1 (located in cytosol) [direct assay: PMID 22932476]
- RFA1 (located in nucleus) [direct assay: PMID 22932476]
- RFA1 (part of DNA replication factor A complex) [direct assay: PMID 2554144]